Organism: Homo sapiens

Regulation collected from pathway and interaction resources:
- AR (Androgen receptor) regulates transcription of [this gene product] [HTRIdb; PMID 20610535]
- FOXP3 (Forkhead box protein P3) regulates transcription of [this gene product] [HTRIdb; PMID 20554955]
- Binding partners, no direction known: MCCC1 [HINT, IntAct; PMID 17360195, 27499296, 33961781]

Intercellular roles and location: intracellular

Target: MCCC2
Identifier: Q9HCC0
Protein name: Methylcrotonoyl-CoA carboxylase beta chain, mitochondrial